Category: Malignant neoplasm of liver
Organism: Homo sapiens
Source: DisGeNet, disease

Members (136):
ABL1, ABTB3, ACOT1, ADAMTS17, AHR, ANXA2, ANXA4, ANXA7, APC, APCS, ASH1L, ASNS, ATF3, ATP7B, AXIN1, BAP1, BRAF, CCDC134, CCND1, CCR4, CDKN1B, CDKN2A, CDKN3, CGREF1, CHN2, CIDEA, CLSTN2, CPT1B, CRABP1, CSF2, CSF3, CTNNB1, CYP2E1, DACT2, DCD, DDX54, DPP10, EFNB2, EGLN3, ESM1, ESR1, EXOSC2, FHIT, FLCN, FOSB, FST, GADL1, GJB1, GNMT, GPX2
GPX3, GSTM1, HCFC1, HEBP2, HERC3, HGF, HIGD2A, HMOX1, HRAS, HSDL2, IFNA13, IFT88, IGF2, IL12A, IL12B, IL2, ITIH1, JUN, KRAS, KRT18, KRT8, LARGE1, LINGO2, LTF, MACROD2, MAPK14, MET, MTUS1, MYC, MYO5B, NAT2, NCOR1, NDRG1, NFE2L2, NOP16, NR1H4, NR1I3, NUDCD3, NUDT7, OAT, PDRG1, PHGDH, PIK3CA, PLS1, PPARA, PPARG, PRICKLE2, PRKCE, PSMA4, PTER
PTPRO, RAF1, RTP3, SCD, SERPINE1, SIX3, SLC11A2, SLC2A1, SLC38A9, SLC40A1, SLC66A3, SNX10, SPATA21, SRMS, STAC3, STAT3, TCF4, TERT, TGFA, TMEM132D, TNF, TNFSF10, TNK2, TOX3, TP53, TRIO, TTC39A, TTLL9, UGDH, WDR17, WSCD1, XPA, XPC, YIF1A, ZDHHC2, ZSCAN22